Protein: DDX60 (DExD/H-box helicase 60)
Species: Homo sapiens
Database: PhosphoSitePlus regulatory sites
Protein type: EC 3.6.4.13; Hydrolase
UniProt: Q8IY21

Modified sites with a known effect (2):
- Y793 phosphorylation: PTSSGKTyASYYCME | domain DEAD | function: molecular association, regulation | process: transcription, inhibited | note: reduced ATP binding, inhibited RIG-I-mediated IFN-beta promoter activation | PMID 25981042
- Y796 phosphorylation: SGKTYASyYCMEKVL | domain DEAD | function: molecular association, regulation | process: transcription, inhibited | note: reduced ATP binding, inhibited RIG-I-mediated IFN-beta promoter activation | PMID 25981042
